MNXR206691: reaction in the MetaNetX namespace

Reaction: 8(R)-hydroxy-hexadeca-4E,6E,10Z-trienoate (MNXM1560378) + O2 (MNXM735438) = 8(S)-hydroxy-hexadeca-2E,4E,6E,10Z-tetraenoate (MNXM1560386) + H2O2 (MNXM732620)
Mass and charge balanced.

The same reaction in each source database:
- VMH RE3385M: O2 + 8(R)-hydroxy-hexadeca-4E,6E,10Z-trienoate => Hydrogen peroxide + 8(R)-hydroxy-hexadeca-2E,4E,6E,10Z-tetraenoate
- VMH RE3397M: O2 + 8(S)-hydroxy-hexadeca-4E,6E-10Z-trienoate => Hydrogen peroxide + 8(S)-hydroxy-hexadeca-2E,4E,6E,10Z-tetraenoate
